Curated chemical-gene interactions, Comparative Toxicogenomics Database (part 2 of 2)
Organism: Homo sapiens

- the compound results in increased apoptotic process, in Liver, Cell Line, Tumor (PMID 28918123)
- the compound inhibits the reaction [Pyruvaldehyde results in decreased ATP biosynthetic process], in Bone Marrow, Cell Line, Tumor (PMID 26577515)
- 3-methyladenine inhibits the reaction [the compound results in increased autophagic cell death], in Hep G2 Cells (PMID 25178877)
- AKT1 protein inhibits the reaction [the compound results in increased autophagic cell death], in Hep G2 Cells (PMID 25178877)
- ATG13 protein affects the reaction [the compound results in increased autophagic cell death], in Hep G2 Cells (PMID 25178877)
- bafilomycin A inhibits the reaction [the compound results in increased autophagic cell death], in Hep G2 Cells (PMID 25178877)
- BECN1 protein affects the reaction [the compound results in increased autophagic cell death], in Hep G2 Cells (PMID 25178877)
- Chloroquine inhibits the reaction [the compound results in increased autophagic cell death], in Hep G2 Cells (PMID 25178877)
- PTEN protein affects the reaction [the compound results in increased autophagic cell death], in Hep G2 Cells (PMID 25178877)
- the compound results in increased autophagic cell death, in Hep G2 Cells (PMID 25178877)
- PINK1 protein affects the reaction [the compound inhibits the reaction [Oxidopamine results in decreased autophagosome assembly]], in Neurons, Cell Line, Tumor (PMID 30707903)
- PRKN protein affects the reaction [the compound inhibits the reaction [Oxidopamine results in decreased autophagosome assembly]], in Neurons, Cell Line, Tumor (PMID 30707903)
- the compound inhibits the reaction [Oxidopamine results in decreased autophagosome assembly], in Neurons, Cell Line, Tumor (PMID 30707903)
- ATG13 protein affects the reaction [the compound results in increased autophagosome organization], in Hep G2 Cells (PMID 25178877)
- BECN1 protein affects the reaction [the compound results in increased autophagosome organization], in Hep G2 Cells (PMID 25178877)
- the compound results in increased autophagosome organization, in Hep G2 Cells (PMID 25178877)
- [Calcitriol co-treated with the compound] results in decreased cell cycle, in HL-60 Cells (PMID 11504768)
- [Tretinoin co-treated with the compound] results in decreased cell cycle, in HL-60 Cells (PMID 11504768)
- 2-(4-morpholinyl)-8-phenyl-4H-1-benzopyran-4-one inhibits the reaction [the compound inhibits the reaction [Pyruvaldehyde results in increased cell death]], in Bone Marrow, Cell Line, Tumor (PMID 26577515)
- NFE2L2 mutant form inhibits the reaction [the compound inhibits the reaction [Pyruvaldehyde results in increased cell death]], in Bone Marrow, Cell Line, Tumor (PMID 26577515)
- the compound inhibits the reaction [Pyruvaldehyde results in increased cell death], in Bone Marrow, Cell Line, Tumor (PMID 26577515)
- [Calcitriol co-treated with the compound] results in decreased cell differentiation, in HL-60 Cells (PMID 11504768)
- the compound promotes the reaction [Calcitriol results in increased cell differentiation], in HL-60 Cells (PMID 11504768)
- the compound promotes the reaction [Tetradecanoylphorbol Acetate results in increased cell differentiation], in HL-60 Cells (PMID 11504768)
- the compound promotes the reaction [Tretinoin results in increased cell differentiation], in HL-60 Cells (PMID 11504768)
- [Tretinoin co-treated with the compound] results in decreased cell differentiation, in HL-60 Cells (PMID 11504768)
- the compound results in decreased cell migration, in Hep G2 Cells (PMID 28918123)
- the compound results in decreased cell migration, in Liver, Cell Line, Tumor (PMID 28918123)
- 2-(4-morpholinyl)-8-phenyl-4H-1-benzopyran-4-one inhibits the reaction [the compound inhibits the reaction [Oxidopamine results in decreased cell population proliferation]], in Neurons, Cell Line, Tumor (PMID 25271104)
- GSTP1 mutant form inhibits the reaction [the compound inhibits the reaction [Oxidopamine results in decreased cell population proliferation]], in Neurons, Cell Line, Tumor (PMID 25271104)
- the compound inhibits the reaction [Oxidopamine results in decreased cell population proliferation], in Neurons, Cell Line, Tumor (PMID 25271104)
- the compound inhibits the reaction [Pyruvaldehyde results in decreased cell population proliferation], in Bone Marrow, Cell Line, Tumor (PMID 26577515)
- the compound results in decreased cell population proliferation, in Hep G2 Cells (PMID 25178877, 28918123)
- the compound results in decreased cell population proliferation, in Liver, Cell Line, Tumor (PMID 28918123)
- OPA1 protein affects the reaction [the compound inhibits the reaction [Oxidopamine results in decreased cellular metabolic process]], in Neurons, Cell Line, Tumor (PMID 31705926)
- the compound inhibits the reaction [Oxidopamine results in decreased cellular metabolic process], in Neurons, Cell Line, Tumor (PMID 31705926)
- PINK1 protein affects the reaction [the compound inhibits the reaction [Oxidopamine results in increased chromosome condensation]], in Neurons, Cell Line, Tumor, Cell Nucleus (PMID 30707903)
- the compound inhibits the reaction [Oxidopamine results in increased chromosome condensation], in Neurons, Cell Line, Tumor, Cell Nucleus (PMID 30707903)
- 2-(4-morpholinyl)-8-phenyl-4H-1-benzopyran-4-one inhibits the reaction [the compound results in increased glutathione biosynthetic process], in Bone Marrow, Cell Line, Tumor (PMID 26577515)
- the compound inhibits the reaction [Pyruvaldehyde results in decreased glutathione biosynthetic process], in Bone Marrow, Cell Line, Tumor (PMID 26577515)
- the compound results in increased glutathione biosynthetic process, in Bone Marrow, Cell Line, Tumor (PMID 26577515)
- 2-(4-morpholinyl)-8-phenyl-4H-1-benzopyran-4-one inhibits the reaction [the compound results in increased glutathione metabolic process], in Neural Stem Cells, Cell Line, Tumor (PMID 26686574)
- 2-(4-morpholinyl)-8-phenyl-4H-1-benzopyran-4-one inhibits the reaction [[the compound results in increased glutathione metabolic process] which results in increased abundance of Glutathione], in Neural Stem Cells, Cell Line, Tumor (PMID 26686574)
- the compound inhibits the reaction [Acrylamide affects glutathione metabolic process], in Retinal Pigment Epithelium, Cell Line (PMID 28159594)
- the compound inhibits the reaction [[Acrylamide affects glutathione metabolic process] which results in decreased abundance of Glutathione], in Retinal Pigment Epithelium, Cell Line (PMID 28159594)
- the compound results in increased glutathione metabolic process, in Neural Stem Cells, Cell Line, Tumor (PMID 26686574)
- [the compound results in increased glutathione metabolic process] which results in increased abundance of Glutathione, in Neural Stem Cells, Cell Line, Tumor (PMID 26686574)
- the compound inhibits the reaction [Pyruvaldehyde results in increased hydrogen peroxide biosynthetic process], in Bone Marrow, Cell Line, Tumor (PMID 26577515)
- the compound inhibits the reaction [Pyruvaldehyde results in increased lipid catabolic process], in Bone Marrow, Cell Line, Tumor (PMID 26577515)
- the compound inhibits the reaction [Acrylamide results in increased lipid oxidation], in Retinal Pigment Epithelium, Cell Line (PMID 28159594)
- the compound inhibits the reaction [[Acrylamide results in increased lipid oxidation] which results in increased abundance of Malondialdehyde], in Retinal Pigment Epithelium, Cell Line (PMID 28159594)
- the compound inhibits the reaction [Paraquat results in increased lipid oxidation], in Neural Stem Cells, Cell Line, Tumor, Submitochondrial Particles (PMID 26686574)
- the compound inhibits the reaction [[Paraquat results in increased lipid oxidation] which results in increased abundance of Malondialdehyde], in Neural Stem Cells, Cell Line, Tumor, Submitochondrial Particles (PMID 26686574)
- the compound inhibits the reaction [Pyruvaldehyde results in increased nitric oxide biosynthetic process], in Bone Marrow, Cell Line, Tumor (PMID 26577515)
- 2-(4-morpholinyl)-8-phenyl-4H-1-benzopyran-4-one inhibits the reaction [the compound inhibits the reaction [Paraquat results in increased positive regulation of apoptotic DNA fragmentation]], in Neural Stem Cells, Cell Line, Tumor (PMID 26686574)
- the compound inhibits the reaction [Paraquat results in increased positive regulation of apoptotic DNA fragmentation], in Neural Stem Cells, Cell Line, Tumor (PMID 26686574)
- the compound inhibits the reaction [Acrylamide results in increased positive regulation of apoptotic process], in Retinal Pigment Epithelium, Cell Line (PMID 28159594)
- the compound inhibits the reaction [Oxidopamine results in increased positive regulation of apoptotic process], in Neurons, Cell Line, Tumor (PMID 25446857)
- the compound results in increased positive regulation of apoptotic process, in Cell Line, Tumor (PMID 23239002)
- NFE2L2 protein promotes the reaction [the compound inhibits the reaction [Paraquat results in increased positive regulation of cell death]], in Neural Stem Cells, Cell Line, Tumor (PMID 26686574)
- the compound results in increased positive regulation of cell death, in Retinal Pigment Epithelium, Cell Line (PMID 28159594)
- 2-(4-morpholinyl)-8-phenyl-4H-1-benzopyran-4-one inhibits the reaction [the compound results in increased positive regulation of glutathione peroxidase activity], in Neural Stem Cells, Cell Line, Tumor (PMID 26686574)
- NFE2L2 protein promotes the reaction [the compound results in increased positive regulation of glutathione peroxidase activity], in Neural Stem Cells, Cell Line, Tumor (PMID 26686574)
- the compound results in increased positive regulation of glutathione peroxidase activity, in Neural Stem Cells, Cell Line, Tumor (PMID 26686574)
- the compound inhibits the reaction [Paraquat results in decreased positive regulation of mitochondrial electron transport, NADH to ubiquinone], in Neural Stem Cells, Cell Line, Tumor, Mitochondria (PMID 26686574)
- the compound inhibits the reaction [Paraquat results in decreased positive regulation of mitochondrial membrane potential], in Neural Stem Cells, Cell Line, Tumor (PMID 26686574)
- the compound inhibits the reaction [Paraquat results in increased positive regulation of nitric oxide biosynthetic process], in Neural Stem Cells, Cell Line, Tumor (PMID 26686574)
- the compound inhibits the reaction [Acrylamide results in increased positive regulation of reactive oxygen species biosynthetic process], in Retinal Pigment Epithelium, Cell Line (PMID 28159594)
- the compound inhibits the reaction [Paraquat results in increased positive regulation of reactive oxygen species biosynthetic process], in Neural Stem Cells, Cell Line, Tumor (PMID 26686574)
- the compound inhibits the reaction [[Paraquat results in increased positive regulation of reactive oxygen species biosynthetic process] which results in increased abundance of Hydrogen Peroxide], in Neural Stem Cells, Cell Line, Tumor (PMID 26686574)
- the compound inhibits the reaction [[Paraquat results in increased positive regulation of reactive oxygen species biosynthetic process] which results in increased abundance of Superoxides], in Neural Stem Cells, Cell Line, Tumor, Submitochondrial Particles (PMID 26686574)
- the compound inhibits the reaction [Paraquat results in increased positive regulation of release of cytochrome c from mitochondria], in Neural Stem Cells, Cell Line, Tumor (PMID 26686574)
- the compound inhibits the reaction [Acrylamide results in decreased positive regulation of superoxide dismutase activity], in Retinal Pigment Epithelium, Cell Line (PMID 28159594)
- the compound inhibits the reaction [Paraquat results in increased protein oxidation], in Neural Stem Cells, Cell Line, Tumor, Submitochondrial Particles (PMID 26686574)
- the compound inhibits the reaction [Pyruvaldehyde results in increased protein oxidation], in Bone Marrow, Cell Line, Tumor (PMID 26577515)
- the compound inhibits the reaction [Paraquat results in decreased proton motive force-driven mitochondrial ATP synthesis], in Neural Stem Cells, Cell Line, Tumor, Mitochondria (PMID 26686574)
- Acetylcysteine inhibits the reaction [the compound results in increased reactive oxygen species biosynthetic process], in Hep G2 Cells (PMID 28918123)
- Acetylcysteine inhibits the reaction [the compound results in increased reactive oxygen species biosynthetic process], in Liver, Cell Line, Tumor (PMID 28918123)
- the compound inhibits the reaction [Pyruvaldehyde results in increased reactive oxygen species biosynthetic process], in Bone Marrow, Cell Line, Tumor (PMID 26577515)
- the compound results in increased reactive oxygen species biosynthetic process, in Hep G2 Cells (PMID 28918123)
- the compound results in increased reactive oxygen species biosynthetic process, in Liver, Cell Line, Tumor (PMID 28918123)
- Niacinamide inhibits the reaction [the compound inhibits the reaction [[Oxygen deficiency co-treated with Oxygen] results in increased reactive oxygen species metabolic process]], in Hep G2 Cells (PMID 24557422)
- the compound inhibits the reaction [[Oxygen deficiency co-treated with Oxygen] results in increased reactive oxygen species metabolic process], in Hep G2 Cells (PMID 24557422)
- Acetylcysteine inhibits the reaction [the compound affects regulation of mitochondrial membrane potential], in Hep G2 Cells (PMID 28918123)
- Acetylcysteine inhibits the reaction [the compound affects regulation of mitochondrial membrane potential], in Liver, Cell Line, Tumor (PMID 28918123)
- the compound affects regulation of mitochondrial membrane potential, in Hep G2 Cells (PMID 28918123)
- the compound affects regulation of mitochondrial membrane potential, in Liver, Cell Line, Tumor (PMID 28918123)
- the compound inhibits the reaction [Oxidopamine affects regulation of mitochondrial membrane potential], in Neurons, Cell Line, Tumor, Mitochondrial Membranes (PMID 30707903)
- the compound inhibits the reaction [Pyruvaldehyde affects regulation of mitochondrial membrane potential], in Bone Marrow, Cell Line, Tumor (PMID 26577515)
- OPA1 protein affects the reaction [the compound inhibits the reaction [Oxidopamine results in increased release of cytochrome c from mitochondria]], in Neurons, Cell Line, Tumor (PMID 31705926)
- the compound inhibits the reaction [Oxidopamine results in increased release of cytochrome c from mitochondria], in Neurons, Cell Line, Tumor, Cytosol (PMID 30707903)
- the compound inhibits the reaction [Oxidopamine results in increased release of cytochrome c from mitochondria], in Neurons, Cell Line, Tumor (PMID 31705926)
- the compound inhibits the reaction [Pyruvaldehyde results in increased release of cytochrome c from mitochondria], in Bone Marrow, Cell Line, Tumor (PMID 26577515)
- the compound inhibits the reaction [Pyruvaldehyde results in increased superoxide anion generation], in Bone Marrow, Cell Line, Tumor (PMID 26577515)

Compound: salvin (MeSH C018381)
